Galactosylceramide + UDP-alpha-D-galactose <=> Digalactosylceramide + UDP
KEGG reaction R04016

[Equation]
Galactosylceramide + UDP-alpha-D-galactose <=> Digalactosylceramide + UDP

[Compounds]
UDP (C00015, C9H14N2O12P2)
UDP-alpha-D-galactose (C00052, C15H24N2O17P2)
Galactosylceramide (C02686, C25H46NO8R)
Digalactosylceramide (C06126, C31H56NO13R)

[Substrate-product pairs]
UDP / UDP-alpha-D-galactose (RC00005)
Galactosylceramide / Digalactosylceramide (RC00049)

[Pathways]
Sphingolipid metabolism (map00600)

[Enzymes]
(EC 2.4.1.-)

[Comment]
Same as: R06234

[Cross-references]
RHEA: 60063
